Pharmacological targets for the induction of ferroptosis: Focus on Neuroblastoma and Glioblastoma
Pharmacological targets for the induction of ferroptosis: Focus on Neuroblastoma and Glioblastoma. Luciano Ferrada, et al. Front Oncol. 2022;12:858480. PMC9313589, F4

Degradation of GPX4/CoQ10 or inhibition of FSP1 induces ferroptosis in cancer cells. Class III FINs are molecules that act independently of system activity, the GSH level and direct inhibition of GPX4. These molecules, including FIN56, induce degradation of GPX4, which leads to ferroptosis induction. In addition to degrading GPX4, FIN56 also induces degradation of coenzyme Q10 (ubiquinone) by altering the mevalonate pathway. The importance of coenzyme Q10 degradation in the execution of ferroptosis is assumed because the function of a protein called FSP1 (a class V FIN) was recently described (, ). In this scenario, FSP1 converts extramitochondrial ubiquinone (the oxidized form of coenzyme Q10) to extramitochondrial ubiquinol (the reduced form of coenzyme Q10), and ubiquinol acts as an endogenous RTA that inhibits ferroptosis independent of the presence of GPX4. In this context, by inducing coenzyme Q10 degradation, FIN56 can inhibit the effects of FSP1 to confer resistance to ferroptosis. On the other hand, the inhibitor of FSP1 (iFSP1) controls ferroptosis without degrading CoQ10.

Automatic matches of the figure's words to Homo sapiens gene names (unchecked): S100A4, ATL1, AIFM2, FDFT1, GPX4, MSX2, DMRT1, SLC11A2, CHMP2B, TFRC
